Automatic matches of the figure's words to Homo sapiens gene names (unchecked): GCLM, HNRNPK, PSME2, SELE, GLS, MYC, MS4A1, TH, HSPA9, BID, TNF, HSPD1, CUL4B, RPS6KA3, IFNG, CYP1A1, RELA, PRDX3, TXN, CCT2, PPP5C, TP53, ARRB1, HINT1, TPT1, TXNIP, CASP9, MAP3K5, C5, FLNA, CD86, BCL2, ARRB2, NOS2, ICAM1, RBX1, CDK7, AHR, TRAF6, CD74, NME1, IL1R1, DNAJA3

Caption: (A) IPA of direct and indirect miR-525-3p target proteins. The most significant network ”Cell Death and Survival, Free Radical Scavenging, Cancer” (score 26) is shown. (B) IPA of direct miR-525-3p target proteins. The most significant network “Cell Death and Survival, Organismal Injury and Abnormalities, Respiratory Disease” (score 14) is shown. Molecules in grey represent miR-525-3p target proteins. direct interaction, ------ indirect interaction.
Paper: Cell Survival Following Radiation Exposure Requires miR-525-3p Mediated Suppression of ARRB1 and TXN1. Anne Kraemer, et al. PLoS One. 2013;8(10):e77484. PMC3797807, F4
Pathway figure: Cell Survival Following Radiation Exposure Requires miR-525-3p Mediated Suppression of ARRB1 and TXN1
